Organism: Sulfurisphaera tokodaii (strain DSM 16993 / JCM 10545 / NBRC 100140 / 7) (Sulfolobus tokodaii)

Sub-pathway: L-leucine from 3-methyl-2-oxobutanoate
Step 1 of 4: 2-isopropylmalate synthase, gene leuA (STK_05380), UniProt Q974X3, EC 2.3.3.13
  3-methyl-2-oxobutanoate + acetyl-CoA + H2O => (2S)-2-isopropylmalate + CoA + H(+) [RHEA:21524]
  Cofactors: a divalent metal cation
  Evidence for the pathway: by similarity
Step 2 of 4: 3-isopropylmalate dehydratase large subunit, gene leuC (STK_05990), UniProt Q974R0, EC 4.2.1.33
  (2R,3S)-3-isopropylmalate = (2S)-2-isopropylmalate [RHEA:32287]
  Cofactors: [4Fe-4S] cluster
  Evidence for the pathway: by sequence model
Step 2 of 4: 3-isopropylmalate dehydratase small subunit, gene leuD (STK_06000), UniProt Q974Q9, EC 4.2.1.33
  (2R,3S)-3-isopropylmalate = (2S)-2-isopropylmalate [RHEA:32287]
  Function: Catalyzes the isomerization between 2-isopropylmalate and 3-isopropylmalate, via the formation of 2-isopropylmaleate.
Step 3 of 4: 3-isopropylmalate dehydrogenase, gene leuB (STK_04330), UniProt P50455, EC 1.1.1.85
  (2R,3S)-3-isopropylmalate + NAD(+) = 4-methyl-2-oxopentanoate + CO2 + NADH [RHEA:32271]
  Cofactors: Mg(2+), Mn(2+)
  Location: Cytoplasm
  Function: Catalyzes the oxidation of 3-carboxy-2-hydroxy-4-methylpentanoate (3-isopropylmalate) to 3-carboxy-4-methyl-2-oxopentanoate. The product decarboxylates to 4-methyl-2 oxopentanoate.

Pathway: L-leucine biosynthesis (amino-acid biosynthesis) in Sulfurisphaera tokodaii (strain DSM 16993 / JCM 10545 / NBRC 100140 / 7) (Sulfolobus tokodaii).
